Curated chemical-gene interactions, Comparative Toxicogenomics Database
Organism: Mus musculus

The compound results in increased expression of mRNA:
- Abca1, Acvrl1, Adam11, Aqp1, Arl4d, Atp1b2, Chst1, Ackr3, Dbp, Dmtn, Epas1, Eva1c, Flrt1, Foxo6, Hcn2, Heg1, Hr, Hunk, Iglon5, Itpk1, Kantr, Kcna1, Lgi4, Lpin3, Mfsd2a, Npnt, Osgin1, Phospho1, Pik3cd, Prokr1, Slc1a2, Slc43a2, Sned1, Stard8, Stat5a, Tfeb, Ttbk1 (PMID 25172293)
- Acsl1, Atg5, Atg7, Cpt1b, Lipe, Map1lc3b, Pck1, Pnpla2, Ppargc1a, Prdm16, Sqstm1, Ucp1 (PMID 30209975)
- Cyp19a1, Dio3, Esr1, Gja1, Pou5f1, Thrb (PMID 34571837)
- Ccnd1, Mapk1, Mapk3, Mki67 (PMID 28315333)
- Fgfr1, Fgfr2, Fgfr3 (PMID 16150908)
- Dio1, Gh (PMID 27420076)
- Pmp22 (PMID 29901742)
- Thra (PMID 21726595)
- Thrsp (PMID 10357836)

The compound results in decreased expression of mRNA:
- Kcna4, Kctd12, Lmcd1, Nefl, Nefm, Prelp, Prickle2 (PMID 25172293)
- Dio2, Sox9, Stra8, Sycp1 (PMID 34571837)
- Thrb, Tshb (PMID 27420076)

The compound results in increased expression of protein:
- Atg5, Cox4i1, Tomm20, Ucp1, Vdac1 (PMID 30209975)
- Ccnd1, Pcna (PMID 20638743)

The compound results in decreased expression of protein:
- Slc5a5, Tg, Tpo, Tshr (PMID 37487893)
- Cdkn1b (PMID 20638743)

The compound results in decreased phosphorylation of protein:
- Eif4ebp1, Mtor, Pnpla2, Rps6kb1 (PMID 30209975)

The compound results in increased lipidation of protein:
- Map1lc3b (PMID 30209975)

The compound results in increased expression of protein alternative form:
- Mbp (PMID 15345905)

Interactions in context:
- ATG5 protein affects the susceptibility to the compound (PMID 30209975)
- [BMP7 protein co-treated with INS1 protein co-treated with the compound co-treated with 1-Methyl-3-isobutylxanthine co-treated with Dexamethasone co-treated with Indomethacin co-treated with Nicotine] affects the expression of CS mRNA (PMID 33091441)
- [BMP7 protein co-treated with INS1 protein co-treated with the compound co-treated with 1-Methyl-3-isobutylxanthine co-treated with Dexamethasone co-treated with Indomethacin co-treated with Nicotine] affects the expression of HGF mRNA (PMID 33091441)
- [BMP7 protein co-treated with INS1 protein co-treated with the compound co-treated with 1-Methyl-3-isobutylxanthine co-treated with Dexamethasone co-treated with Indomethacin co-treated with Nicotine] affects the expression of MMP2 mRNA (PMID 33091441)
- [BMP7 protein co-treated with INS1 protein co-treated with the compound co-treated with 1-Methyl-3-isobutylxanthine co-treated with Dexamethasone co-treated with Indomethacin co-treated with Nicotine] affects the expression of PPARGC1A mRNA (PMID 33091441)
- [BMP7 protein co-treated with INS1 protein co-treated with the compound co-treated with 1-Methyl-3-isobutylxanthine co-treated with Dexamethasone co-treated with Indomethacin co-treated with Nicotine] affects the expression of PPARGC1A protein (PMID 33091441)
- [BMP7 protein co-treated with INS1 protein co-treated with the compound co-treated with 1-Methyl-3-isobutylxanthine co-treated with Dexamethasone co-treated with Indomethacin co-treated with Nicotine] affects the expression of PRDM16 mRNA (PMID 33091441)
- [BMP7 protein co-treated with INS1 protein co-treated with the compound co-treated with 1-Methyl-3-isobutylxanthine co-treated with Dexamethasone co-treated with Indomethacin co-treated with Nicotine] affects the expression of UCP1 mRNA (PMID 33091441)
- [BMP7 protein co-treated with INS1 protein co-treated with the compound co-treated with 1-Methyl-3-isobutylxanthine co-treated with Dexamethasone co-treated with Indomethacin co-treated with Nicotine] affects the expression of UCP1 protein (PMID 33091441)
- [BMP7 protein co-treated with INS1 protein co-treated with the compound co-treated with 1-Methyl-3-isobutylxanthine co-treated with Dexamethasone co-treated with Indomethacin co-treated with Nicotine] affects the expression of VEGFA mRNA (PMID 33091441)
- [mono-(2-ethylhexyl)phthalate co-treated with the compound] results in increased expression of BMP8B mRNA (PMID 32522588)
- THRB protein promotes the reaction [the compound results in increased expression of CCND1 protein] (PMID 20638743)
- U 0126 inhibits the reaction [the compound results in increased expression of CCND1 mRNA] (PMID 28315333)
- THRB protein promotes the reaction [the compound results in decreased expression of CDKN1B protein] (PMID 20638743)
- Chloroquine promotes the reaction [the compound results in increased expression of COX4I1 protein] (PMID 30209975)
- CSK protein promotes the reaction [Tetrachlorodibenzodioxin promotes the reaction [the compound binds to THRA protein]] (PMID 9664232)
- 2,2',4,4'-tetrahydroxybenzophenone inhibits the reaction [the compound promotes the reaction [8-Bromo Cyclic Adenosine Monophosphate results in increased expression of CYP11A1 mRNA]] (PMID 21726595)
- 2,2',4,4'-tetrahydroxybenzophenone inhibits the reaction [the compound promotes the reaction [8-Bromo Cyclic Adenosine Monophosphate results in increased expression of CYP11A1 protein]] (PMID 21726595)
- the compound promotes the reaction [8-Bromo Cyclic Adenosine Monophosphate results in increased expression of CYP11A1 mRNA] (PMID 21726595)
- the compound promotes the reaction [8-Bromo Cyclic Adenosine Monophosphate results in increased expression of CYP11A1 protein] (PMID 21726595)
- 2,2',4,4'-tetrahydroxybenzophenone inhibits the reaction [the compound promotes the reaction [8-Bromo Cyclic Adenosine Monophosphate results in increased expression of CYP17A1 mRNA]] (PMID 21726595)
- 2,2',4,4'-tetrahydroxybenzophenone inhibits the reaction [the compound promotes the reaction [8-Bromo Cyclic Adenosine Monophosphate results in increased expression of CYP17A1 protein]] (PMID 21726595)
- the compound promotes the reaction [8-Bromo Cyclic Adenosine Monophosphate results in increased expression of CYP17A1 mRNA] (PMID 21726595)
- the compound promotes the reaction [8-Bromo Cyclic Adenosine Monophosphate results in increased expression of CYP17A1 protein] (PMID 21726595)
- Chlorpyrifos inhibits the reaction [the compound results in increased expression of CYP19A1 mRNA] (PMID 34571837)
- Ethylenethiourea inhibits the reaction [the compound results in increased expression of CYP19A1 mRNA] (PMID 34571837)
- 2,2',4,4'-tetrabromodiphenyl ether inhibits the reaction [the compound results in increased expression of DIO1 mRNA] (PMID 27420076)
- [Chlorpyrifos co-treated with the compound] results in decreased expression of DIO2 mRNA (PMID 34571837)
- [Ethylenethiourea co-treated with the compound] results in decreased expression of DIO2 mRNA (PMID 34571837)
- Ethylenethiourea inhibits the reaction [the compound results in increased expression of DIO3 mRNA] (PMID 34571837)
- [pyriproxyfen metabolite co-treated with the compound] results in increased expression of DLX2 mRNA (PMID 34289950)
- the compound inhibits the reaction [EGF protein results in increased phosphorylation of MAPK1 protein] (PMID 16150908)
- the compound inhibits the reaction [EGF protein results in increased phosphorylation of MAPK3 protein] (PMID 16150908)
- [Chlorpyrifos co-treated with the compound] results in increased expression of ESR1 mRNA (PMID 34571837)
- Ethylenethiourea inhibits the reaction [the compound results in increased expression of ESR1 mRNA] (PMID 34571837)
- [pyriproxyfen metabolite co-treated with the compound] results in increased expression of FASN mRNA (PMID 34289950)
- the compound promotes the reaction [FGF18 protein results in increased phosphorylation of MAPK1 protein] (PMID 16150908)
- the compound promotes the reaction [FGF18 protein results in increased phosphorylation of MAPK3 protein] (PMID 16150908)
- the compound inhibits the reaction [FGF2 protein results in increased phosphorylation of STAT1 protein] (PMID 16150908)
- the compound promotes the reaction [FGF2 protein results in increased phosphorylation of MAPK1 protein] (PMID 16150908)
- the compound promotes the reaction [FGF2 protein results in increased phosphorylation of MAPK3 protein] (PMID 16150908)
- the compound promotes the reaction [FGF9 protein results in increased phosphorylation of MAPK1 protein] (PMID 16150908)
- the compound promotes the reaction [FGF9 protein results in increased phosphorylation of MAPK3 protein] (PMID 16150908)
- [the compound co-treated with Chlorpyrifos] results in increased expression of GJA1 mRNA (PMID 34571837)
- [the compound co-treated with Ethylenethiourea] results in increased expression of GJA1 mRNA (PMID 34571837)
- 2,2',4,4'-tetrahydroxybenzophenone inhibits the reaction [the compound inhibits the reaction [[NR4A1 co-treated with THRA] results in increased expression of HSD3B1 mRNA]] (PMID 21726595)
- 2,2',4,4'-tetrahydroxybenzophenone inhibits the reaction [the compound promotes the reaction [[NR4A1 co-treated with THRA] results in increased expression of HSD3B1 mRNA]] (PMID 21726595)
- the compound inhibits the reaction [8-Bromo Cyclic Adenosine Monophosphate results in increased expression of HSD3B1 mRNA] (PMID 21726595)
- the compound inhibits the reaction [[NR4A1 co-treated with THRA] results in increased expression of HSD3B1 mRNA] (PMID 21726595)
- the compound promotes the reaction [[NR4A1 co-treated with THRA] results in increased expression of HSD3B1 mRNA] (PMID 21726595)
- [the compound co-treated with Ethylenethiourea] results in decreased expression of INHA mRNA (PMID 34571837)
- [Dexamethasone co-treated with 1-Methyl-3-isobutylxanthine co-treated with INS protein co-treated with Indomethacin co-treated with Rosiglitazone co-treated with the compound] results in increased expression of KCNMA1 mRNA (PMID 27605626)
- [Dexamethasone co-treated with 1-Methyl-3-isobutylxanthine co-treated with INS protein co-treated with Indomethacin co-treated with Rosiglitazone co-treated with the compound] results in increased expression of KCNMA1 protein (PMID 27605626)
- [Dexamethasone co-treated with 1-Methyl-3-isobutylxanthine co-treated with INS protein co-treated with Indomethacin co-treated with Rosiglitazone co-treated with the compound] results in increased expression of SLC2A4 mRNA (PMID 27605626)
- [Dexamethasone co-treated with 1-Methyl-3-isobutylxanthine co-treated with INS protein co-treated with Indomethacin co-treated with Rosiglitazone co-treated with the compound] results in increased expression of SLC2A4 protein (PMID 27605626)
- (+)-JQ1 compound inhibits the reaction [[the compound co-treated with Rosiglitazone co-treated with INS1 protein co-treated with Dexamethasone co-treated with 1-Methyl-3-isobutylxanthine] results in increased expression of UCP1 mRNA] (PMID 26972250)
- [the compound co-treated with Rosiglitazone co-treated with INS1 protein co-treated with Dexamethasone co-treated with 1-Methyl-3-isobutylxanthine] results in increased expression of UCP1 mRNA (PMID 26972250)
- the compound inhibits the reaction [[Iodine deficiency co-treated with Propylthiouracil] results in decreased expression of LRP1 protein] (PMID 23517243)
- bafilomycin A1 promotes the reaction [the compound results in increased lipidation of MAP1LC3B protein] (PMID 30209975)
- the compound promotes the reaction [bafilomycin A1 results in increased lipidation of MAP1LC3B protein] (PMID 30209975)
- U 0126 inhibits the reaction [the compound results in increased expression of MAPK1 mRNA] (PMID 28315333)
- U 0126 inhibits the reaction [the compound results in increased expression of MAPK3 mRNA] (PMID 28315333)
- U 0126 inhibits the reaction [the compound results in increased expression of MKI67 mRNA] (PMID 28315333)
- [pyriproxyfen metabolite co-treated with the compound] results in increased expression of MSI1 mRNA (PMID 34289950)
- the compound binds to and results in increased activity of NR1I2 protein (PMID 33049310)
- 2,2',4,4'-tetrahydroxybenzophenone inhibits the reaction [the compound inhibits the reaction [[NR4A1 co-treated with THRA] results in increased expression of STAR mRNA]] (PMID 21726595)
- the compound inhibits the reaction [[NR4A1 co-treated with THRA] results in increased expression of STAR mRNA] (PMID 21726595)
- THRB protein promotes the reaction [the compound results in increased expression of PCNA protein] (PMID 20638743)
- Chlorpyrifos inhibits the reaction [the compound results in increased expression of POU5F1 mRNA] (PMID 34571837)
- Ethylenethiourea inhibits the reaction [the compound results in increased expression of POU5F1 mRNA] (PMID 34571837)
- the compound binds to and results in increased activity of PPARG protein (PMID 33049310)
- 6-chloro-2,3,4,9-tetrahydro-1H-carbazole-1-carboxamide inhibits the reaction [the compound results in decreased phosphorylation of RPS6KB1 protein] (PMID 30209975)
- [pyriproxyfen metabolite co-treated with the compound] results in decreased expression of SOX10 mRNA (PMID 34289950)
- [the compound co-treated with Ethylenethiourea] results in decreased expression of SOX9 mRNA (PMID 34571837)
- [the compound co-treated with Ethylenethiourea] results in decreased expression of STAR mRNA (PMID 34571837)
- the compound inhibits the reaction [8-Bromo Cyclic Adenosine Monophosphate results in increased expression of STAR mRNA] (PMID 21726595)
- [Chlorpyrifos co-treated with the compound] results in decreased expression of STRA8 mRNA (PMID 34571837)
- [Ethylenethiourea co-treated with the compound] results in decreased expression of STRA8 mRNA (PMID 34571837)
- SULT4A1 protein results in increased metabolism of the compound (PMID 12039030)
- [Chlorpyrifos co-treated with the compound] results in decreased expression of SYCP1 mRNA (PMID 34571837)
- [Ethylenethiourea co-treated with the compound] results in decreased expression of SYCP1 mRNA (PMID 34571837)
- 2,2',4,4'-tetrahydroxybenzophenone inhibits the reaction [the compound results in increased expression of THRA mRNA] (PMID 21726595)
- Tetrachlorodibenzodioxin promotes the reaction [the compound binds to THRA protein] (PMID 9664232)
- [the compound co-treated with Chlorpyrifos] results in decreased expression of THRA mRNA (PMID 34571837)
- [the compound co-treated with Ethylenethiourea] results in decreased expression of THRA mRNA (PMID 34571837)
- Chlorpyrifos inhibits the reaction [the compound results in increased expression of THRB mRNA] (PMID 34571837)
- Ethylenethiourea inhibits the reaction [the compound results in increased expression of THRB mRNA] (PMID 34571837)
- THRB protein results in increased susceptibility to the compound (PMID 20638743)
- [Chlorpyrifos co-treated with the compound] results in increased expression of THRSP mRNA (PMID 34571837)
- [Ethylenethiourea co-treated with the compound] results in increased expression of THRSP mRNA (PMID 34571837)
- Chloroquine promotes the reaction [the compound results in increased expression of TOMM20 protein] (PMID 30209975)
- the compound promotes the reaction [bafilomycin A1 results in increased expression of TOMM20 protein] (PMID 30209975)
- [the compound co-treated with 2,2',4,4'-tetrabromodiphenyl ether] results in decreased expression of TSHB mRNA alternative form (PMID 27420076)
- the compound promotes the reaction [bafilomycin A1 results in increased expression of VDAC1 protein] (PMID 30209975)
- [the compound co-treated with Chlorpyrifos] results in decreased expression of WNT4 mRNA (PMID 34571837)
- [the compound co-treated with Ethylenethiourea] results in decreased expression of WNT4 mRNA (PMID 34571837)

Effects on cell and tissue processes:
- [BMP7 protein co-treated with INS1 protein co-treated with the compound co-treated with 1-Methyl-3-isobutylxanthine co-treated with Dexamethasone co-treated with Indomethacin] results in increased adipose tissue development, in Mesenchymal Stem Cells, Cell Line (PMID 33091441)
- 6-chloro-2,3,4,9-tetrahydro-1H-carbazole-1-carboxamide inhibits the reaction [the compound results in decreased aerobic respiration], in Adipocytes, Brown, Cells, Cultured (PMID 30209975)
- ATG5 protein promotes the reaction [the compound results in increased aerobic respiration], in Adipocytes, Brown (PMID 30209975)
- bafilomycin A1 inhibits the reaction [the compound results in increased aerobic respiration], in Adipocytes, Brown (PMID 30209975)
- the compound results in increased aerobic respiration, in Adipocytes, Brown, Cells, Cultured (PMID 30209975)
- the compound results in increased autophagosome maturation, in Adipocytes, Brown, Cell Line (PMID 30209975)
- [INS1 protein co-treated with the compound co-treated with Dexamethasone co-treated with 1-Methyl-3-isobutylxanthine co-treated with Indomethacin] results in increased brown fat cell differentiation, in Adipose Tissue, White, Stromal Cells, Cells, Cultured (PMID 25761413)
- Resveratrol affects the reaction [[INS1 protein co-treated with the compound co-treated with Dexamethasone co-treated with 1-Methyl-3-isobutylxanthine co-treated with Indomethacin] results in increased brown fat cell differentiation], in Adipose Tissue, White, Stromal Cells, Cells, Cultured (PMID 25761413)
- [the compound co-treated with Rosiglitazone co-treated with INS1 protein co-treated with Dexamethasone co-treated with 1-Methyl-3-isobutylxanthine] results in increased brown fat cell differentiation, in 3T3-L1 Cells (PMID 26972250)
- the compound affects cell differentiation, in Erythroblasts, Cells, Cultured (PMID 9088934)
- the compound inhibits the reaction [EPO protein affects cell differentiation], in Granulocyte Precursor Cells, Cell Line, Tumor (PMID 9088934)
- [pyriproxyfen metabolite co-treated with the compound] results in decreased cell population proliferation, in Lateral Ventricles, Spheroids, Cellular (PMID 34289950)
- [Tretinoin co-treated with the compound] inhibits the reaction [EPO protein results in increased cell population proliferation], in Granulocyte Precursor Cells, Cell Line, Tumor (PMID 9088934)
- [Tretinoin co-treated with the compound] results in decreased cell population proliferation, in Erythroblasts, Cells, Cultured (PMID 9088934)
- the compound results in increased cell population proliferation, in Embryo, Mammalian, Heart Ventricles, Stem Cells (PMID 28315333)
- U 0126 inhibits the reaction [the compound results in increased cell population proliferation], in Embryo, Mammalian, Heart Ventricles, Stem Cells (PMID 28315333)
- the compound results in decreased cellular amino acid homeostasis, in Adipose Tissue, Brown (PMID 30209975)
- [the compound results in decreased cellular amino acid homeostasis] which results in decreased abundance of Amino Acids, in Adipose Tissue, Brown (PMID 30209975)
- [BMP7 protein co-treated with INS1 protein co-treated with the compound co-treated with 1-Methyl-3-isobutylxanthine co-treated with Dexamethasone co-treated with Indomethacin co-treated with Nicotine] results in increased cellular metabolic process, in Mesenchymal Stem Cells, Cell Line (PMID 33091441)
- the compound inhibits the reaction [[[Iodine deficiency co-treated with Propylthiouracil] affects cholesterol metabolic process] which results in increased abundance of Cholesterol], in Serum (PMID 23517243)
- [BMP7 protein co-treated with INS1 protein co-treated with the compound co-treated with 1-Methyl-3-isobutylxanthine co-treated with Dexamethasone co-treated with Indomethacin] results in increased lipid droplet formation, in Mesenchymal Stem Cells, Cell Line (PMID 33091441)
- the compound results in increased negative regulation of mitotic cell cycle, in Embryo, Mammalian, Heart Ventricles, Stem Cells (PMID 28315333)
- U 0126 inhibits the reaction [the compound results in increased negative regulation of mitotic cell cycle], in Embryo, Mammalian, Heart Ventricles, Stem Cells (PMID 28315333)
- [Diethylhexyl Phthalate results in increased negative regulation of thyroid hormone generation] which results in decreased abundance of the compound, in Fetus, Brain (PMID 35354077)
- [Phenobarbital results in increased negative regulation of thyroid hormone generation] which results in decreased secretion of the compound, in Plasma (PMID 19760798)
- [tert-Butyl Alcohol results in increased negative regulation of thyroid hormone generation] which results in decreased secretion of the compound, in Plasma (PMID 19760798)
- the compound results in increased positive regulation of autophagosome assembly, in Adipocytes, Brown (PMID 30209975)
- PRKAA1 gene mutant form inhibits the reaction [[INS1 protein co-treated with the compound co-treated with Dexamethasone co-treated with 1-Methyl-3-isobutylxanthine co-treated with Indomethacin] results in increased positive regulation of brown fat cell differentiation], in Adipose Tissue, White, Stromal Cells, Cells, Cultured (PMID 25761413)
- [Dexamethasone co-treated with 1-Methyl-3-isobutylxanthine co-treated with INS protein co-treated with Indomethacin co-treated with Rosiglitazone co-treated with the compound] results in increased positive regulation of fat cell differentiation, in 3T3-L1 Cells (PMID 27605626)
- KCNMA1 gene mutant form promotes the reaction [[Dexamethasone co-treated with 1-Methyl-3-isobutylxanthine co-treated with INS protein co-treated with Indomethacin co-treated with Rosiglitazone co-treated with the compound] results in increased positive regulation of fat cell differentiation], in 3T3-L1 Cells (PMID 27605626)
- the compound results in increased positive regulation of fatty acid metabolic process, in Adipose Tissue, Brown (PMID 30209975)
- [the compound results in increased positive regulation of fatty acid metabolic process] which results in increased abundance of acylcarnitine, in Adipose Tissue, Brown, Cell Line (PMID 30209975)
- ATG5 gene mutant form inhibits the reaction [the compound results in increased positive regulation of heat generation], in Adipose Tissue, Brown (PMID 30209975)
- ATG5 gene mutant form inhibits the reaction [[the compound results in increased positive regulation of heat generation] which results in decreased temperature homeostasis], in Adipose Tissue, Brown (PMID 30209975)
- the compound results in increased positive regulation of heat generation, in Adipose Tissue, Brown (PMID 30209975)
- [the compound results in increased positive regulation of heat generation] which results in decreased temperature homeostasis, in Adipose Tissue, Brown (PMID 30209975)
- [Dexamethasone co-treated with 1-Methyl-3-isobutylxanthine co-treated with INS protein co-treated with Indomethacin co-treated with Rosiglitazone co-treated with the compound] results in increased positive regulation of large conductance calcium-activated potassium channel activity, in Adipose Tissue, White, Cells, Cultured (PMID 27605626)
- [Dexamethasone co-treated with 1-Methyl-3-isobutylxanthine co-treated with INS protein co-treated with Indomethacin co-treated with Rosiglitazone co-treated with the compound] results in increased positive regulation of large conductance calcium-activated potassium channel activity, in 3T3-L1 Cells (PMID 27605626)
- [[Dexamethasone co-treated with 1-Methyl-3-isobutylxanthine co-treated with INS protein co-treated with Indomethacin co-treated with Rosiglitazone co-treated with the compound] results in increased positive regulation of large conductance calcium-activated potassium channel activity] which results in increased export of Potassium, in Adipose Tissue, White, Cells, Cultured (PMID 27605626)
- [[Dexamethasone co-treated with 1-Methyl-3-isobutylxanthine co-treated with INS protein co-treated with Indomethacin co-treated with Rosiglitazone co-treated with the compound] results in increased positive regulation of large conductance calcium-activated potassium channel activity] which results in increased export of Potassium, in 3T3-L1 Cells (PMID 27605626)
- [Dexamethasone co-treated with 1-Methyl-3-isobutylxanthine co-treated with INS protein co-treated with Indomethacin co-treated with Rosiglitazone co-treated with the compound] results in increased positive regulation of lipid storage, in Adipose Tissue, White, Cells, Cultured (PMID 27605626)
- [Dexamethasone co-treated with 1-Methyl-3-isobutylxanthine co-treated with INS protein co-treated with Indomethacin co-treated with Rosiglitazone co-treated with the compound] results in increased positive regulation of lipid storage, in 3T3-L1 Cells (PMID 27605626)
- KCNMA1 gene mutant form promotes the reaction [[Dexamethasone co-treated with 1-Methyl-3-isobutylxanthine co-treated with INS protein co-treated with Indomethacin co-treated with Rosiglitazone co-treated with the compound] results in increased positive regulation of lipid storage], in Adipose Tissue, White, Cells, Cultured (PMID 27605626)
- KCNMA1 gene mutant form promotes the reaction [[Dexamethasone co-treated with 1-Methyl-3-isobutylxanthine co-treated with INS protein co-treated with Indomethacin co-treated with Rosiglitazone co-treated with the compound] results in increased positive regulation of lipid storage], in 3T3-L1 Cells (PMID 27605626)
- the compound results in increased positive regulation of mitochondrial DNA replication, in Adipocytes, Brown (PMID 30209975)
- the compound results in increased positive regulation of mitophagy, in Adipocytes, Brown (PMID 30209975)
- the compound results in increased positive regulation of organelle assembly, in Adipocytes, Brown, Cell Line, Mitochondria (PMID 30209975)
- 6-chloro-2,3,4,9-tetrahydro-1H-carbazole-1-carboxamide inhibits the reaction [the compound results in decreased positive regulation of protein deacetylation], in Adipocytes, Brown (PMID 30209975)
- 6-chloro-2,3,4,9-tetrahydro-1H-carbazole-1-carboxamide inhibits the reaction [[the compound results in decreased positive regulation of protein deacetylation] which results in decreased acetylation of FOXO1 protein], in Adipocytes, Brown (PMID 30209975)
- the compound results in increased positive regulation of protein deacetylation, in Adipocytes, Brown (PMID 30209975)
- [the compound results in increased positive regulation of protein deacetylation] which results in decreased acetylation of FOXO1 protein, in Adipocytes, Brown (PMID 30209975)
- [ATG5 protein affects the susceptibility to the compound] which results in decreased positive regulation of reactive oxygen species biosynthetic process, in Adipocytes, Brown (PMID 30209975)
- [INS1 protein co-treated with the compound co-treated with Dexamethasone co-treated with 1-Methyl-3-isobutylxanthine co-treated with Indomethacin] results in increased positive regulation of sequestering of triglyceride, in Adipose Tissue, White, Stromal Cells, Cells, Cultured (PMID 25761413)
- Resveratrol inhibits the reaction [[INS1 protein co-treated with the compound co-treated with Dexamethasone co-treated with 1-Methyl-3-isobutylxanthine co-treated with Indomethacin] results in increased positive regulation of sequestering of triglyceride], in Adipose Tissue, White, Stromal Cells, Cells, Cultured (PMID 25761413)
- the compound results in increased positive regulation of thyroid-stimulating hormone secretion, in Blood, Serum (PMID 37487893)
- [ATG5 gene mutant form affects the susceptibility to the compound] which results in increased protein oxidation, in Adipose Tissue, Brown (PMID 30209975)
- [ATG5 protein affects the susceptibility to the compound] which results in decreased protein oxidation, in Adipocytes, Brown (PMID 30209975)
- [Polychlorinated Biphenyls results in increased thyroid hormone generation] which results in increased abundance of the compound, in Plasma (PMID 31026535)
- [bisphenol AF affects thyroid hormone metabolic process] which results in decreased abundance of the compound, in Serum (PMID 36881955)
- [bisphenol B affects thyroid hormone metabolic process] which results in decreased abundance of the compound, in Serum (PMID 36881955)
- [decamethrin affects thyroid hormone metabolic process] which results in decreased abundance of the compound, in Serum (PMID 31683416)
- [Rose Bengal affects thyroid hormone metabolic process] which affects the abundance of the compound, in Serum (PMID 3172283)
- [tris(chloroethyl)phosphate affects thyroid hormone metabolic process] which results in increased abundance of the compound, in Liver (PMID 35780845)
- [Dexamethasone co-treated with 1-Methyl-3-isobutylxanthine co-treated with INS protein co-treated with Indomethacin co-treated with Rosiglitazone co-treated with the compound] results in increased white fat cell differentiation, in Adipose Tissue, White, Cells, Cultured (PMID 27605626)
- KCNMA1 gene mutant form promotes the reaction [[Dexamethasone co-treated with 1-Methyl-3-isobutylxanthine co-treated with INS protein co-treated with Indomethacin co-treated with Rosiglitazone co-treated with the compound] results in increased white fat cell differentiation], in Adipose Tissue, White, Cells, Cultured (PMID 27605626)

Compound: Triiodothyronine (MeSH D014284)
